MicroRNAs: A novel signature in the metastasis of esophageal squamous cell carcinoma
MicroRNAs: A novel signature in the metastasis of esophageal squamous cell carcinoma. Qi-Ying Wei, et al. World J Gastroenterol. 2024 Mar 21;30(11):1497-1523. PMC11008420, F1

MicroRNAs targeting receptor tyrosine kinase signaling pathway in esophageal squamous cell carcinoma metastasis. The receptor tyrosine kinases (RTKs) signaling pathway effect many signals, including epidermal growth factor (EGF), fibroblast growth factor (FGF), vascular endothelial growth factor (VEGF), hepatocyte growth factor (HGF), insulin-like growth factor (IGF) and their receptors, as well as intracellular signaling pathways, such as mitogen-activated protein kinases (MAPKs) and phosphatidylinositol 3-kinase (PI3K). The dysregulation of miRNAs on the RTK signaling pathway is play important roles in ESCC metastasis[,,,,,,,-,,,,,,,,,,-,-,,,,,,-,,,,-,-,,,,,,-,,,,,,,,,-,-,,,,,,,-,,,,,,,,,,,,,,,,-,,-,,,,,,,,-,]. ZEB1/2, Snail1/2, E-cadherin, N-cadherin, C-myc, Vimentin and MMPs are specific target and key factors for esophageal squamous cell carcinoma metastasis. “Green” and “Red” indicated oncomiRs and tumor-suppressive miRNAs, respectively. The dashed arrow and solid arrow indicated direct targeting effect and indirect targeting effect, respectively.

Possible Homo sapiens genes, matched automatically to the figure's text: EGF, HGF, EGFR, MIR4766, GRB2, CDH1, MIR92B, PTEN, MTOR, MIR186, CDH2, CCND1, ZEB2, MIR328, MIR30D, ZEB1
